enabled by RRT1 Scer
Organism: Saccharomyces cerevisiae S288C
Type: Gene Ontology causal activity model

Activities:
1. activity of RRT1 [no data found: GO_REF:0000015]
   occurs in: cellular_component [GO_REF:0000015]
   part of: biological_process [GO_REF:0000015]

Gene products: RRT1